EC 2.7.2.15: propionate kinase (BRENDA)
Reaction: ATP + acetate = ADP + acetyl phosphate
Class: Transferases > Transferring phosphorus-containing groups > Phosphotransferases with a carboxy group as acceptor
Synonyms: ackA, PduW, propionate kinase II, propionate/acetate kinase, TdcD
BRENDA pathways: acetate fermentation; butanoate fermentation; glycine metabolism; ornithine metabolism; purine metabolism; threonine metabolism
KEGG pathways: Butanoate metabolism; Methane metabolism; Microbial metabolism in diverse environments; Propanoate metabolism; Pyruvate metabolism; Taurine and hypotaurine metabolism
MetaCyc pathways: (S)-lactate fermentation to propanoate, acetate and hydrogen; (S)-propane-1,2-diol degradation; Bifidobacterium shunt; L-lysine fermentation to acetate and butanoate; L-threonine degradation I; acetate and ATP formation from acetyl-CoA I; acetylene degradation (anaerobic); ethanolamine utilization; gallate degradation III (anaerobic); glycine degradation (reductive Stickland reaction); lactate fermentation to acetate, CO2 and hydrogen (Desulfovibrionales); methanogenesis from acetate; mixed acid fermentation; purine nucleobases degradation I (anaerobic); purine nucleobases degradation II (anaerobic); pyruvate fermentation to acetate II; pyruvate fermentation to acetate IV; pyruvate fermentation to butanoate; reductive glycine pathway of autotrophic CO2 fixation; superpathway of fermentation (Chlamydomonas reinhardtii)

Protein in Salmonella enterica subsp. enterica serovar Typhimurium: LT2 [Palacios 2003]; studied in [Simanshu 2005a, Simanshu 2005b, Simanshu 2007]; tdcD (O06961) (LT2) [Wei 1999]; tdcD (O06961) (gene tdcD) [Chittori 2013]
Substrates and products in Salmonella enterica subsp. enterica serovar Typhimurium: propionate + ATP -> propionyl phosphate + ADP [Palacios 2003, Simanshu 2005b]; acetate + ATP -> acetyl phosphate + ADP [Simanshu 2005b]; TdcD has Ap4A synthetic activity in the presence of ATP [Simanshu 2007]; ATP + acetate <=> ADP + acetyl phosphate [Chittori 2013]; ATP + butyrate <=> ADP + butanoyl phosphate [Chittori 2013]; ATP + propanoate <=> ADP + propanoyl phosphate [Chittori 2013]; CTP + propanoate <=> CDP + propanoyl phosphate [Chittori 2013]; GTP + propanoate <=> GDP + propanoyl phosphate [Chittori 2013]; enzyme binding of nucleotide mainly involves hydrophobic interactions with the base moiety and can account for the broad biochemical specificity observed between the enzyme and nucleotides, modeling. Residue Ala88 is an important residue involved in determining the rate of catalysis with short-chain fatty acid substrates. No activity with with several closely related analogues such as formate, isobutyrate, 2-oxobutyrate, malic acid, citrate, isocitric acid, oxaloacetate, succinate and 2-oxoglutarate, and also no activit with short-chain alcohols methanol, ethanol, propanol, and butanol, and aldehydes acetaldehyde and propionaldehyde. An ethylene glycol molecule bound sufficiently close to the gamma-phosphate in StTdcD complexes with triphosphate nucleotides supports direct in-line phosphoryl transfer [Chittori 2013]; UTP + propanoate <=> UDP + propanoyl phosphate [Chittori 2013]
Cofactors in Salmonella enterica subsp. enterica serovar Typhimurium: ATP [Chittori 2013]; CTP [Chittori 2013]; GTP [Chittori 2013]; enzyme binding of nucleotide mainly involves hydrophobic interactions with the base moiety and can account for the broad biochemical specificity observed between the enzyme and nucleotides, modeling [Chittori 2013]; UTP [Chittori 2013]
Metals and ions in Salmonella enterica subsp. enterica serovar Typhimurium: Mg2+ [Palacios 2003, Simanshu 2005b, Simanshu 2007]; Co2+ (activates) [Chittori 2013]; Mg2+ (activates, required. Free Mg2+ competes with the catalytically suitable ATP-Mg2+ complex for binding to the enzyme, consistent with the conformational differences observed in the binding of phosphate moiety of a nucleotide in the presence or absence of a metal ion) [Chittori 2013]; Mn2+ (activates) [Chittori 2013]
Activators (+) in Salmonella enterica subsp. enterica serovar Typhimurium: acetate [Chittori 2013]; ATP [Chittori 2013]; Butyrate [Chittori 2013]; CTP [Chittori 2013]; dATP [Chittori 2013]; dCTP [Chittori 2013]; dGTP [Chittori 2013]; GTP [Chittori 2013]; propionate [Chittori 2013]; TTP [Chittori 2013]
Inhibitors (-) in Salmonella enterica subsp. enterica serovar Typhimurium: 2-oxoglutarate (feedback inhibition) [Chittori 2013]; citrate (feedback inhibition) [Chittori 2013]; malate (feedback inhibition) [Chittori 2013]; succinate (feedback inhibition) [Chittori 2013]
KM in Salmonella enterica subsp. enterica serovar Typhimurium: 0.112 mM for ATP (pH 7.5, 25°C) [Simanshu 2005b]; 2.33 mM for propionate (pH 7.5, 25°C) [Simanshu 2005b]; 26.92 mM for acetate (pH 7.5, 25°C) [Simanshu 2005b]; Michaelis-Menten kinetic analysis, the enzyme shows open and closed states consistent with inter-domain motion during catalysis [Chittori 2013]; 2-14 mM for UTP (pH 7.5, 25°C) [Chittori 2013]; 2.5 mM for propanoate (pH 7.5, 25°C) [Chittori 2013]; 25.3 mM for acetate (pH 7.5, 25°C) [Chittori 2013]; 35.2 mM for Butyrate (pH 7.5, 25°C) [Chittori 2013]; 115 mM for GTP (pH 7.5, 25°C) [Chittori 2013]; 126 mM for ATP (pH 7.5, 25°C) [Chittori 2013]; 226 mM for CTP (pH 7.5, 25°C) [Chittori 2013]
kcat in Salmonella enterica subsp. enterica serovar Typhimurium: 60 s-1 for Butyrate (pH 7.5, 25°C) [Chittori 2013]; 73 s-1 for CTP (pH 7.5, 25°C) [Chittori 2013]; 81 s-1 for UTP (pH 7.5, 25°C) [Chittori 2013]; 108 s-1 for propanoate (pH 7.5, 25°C) [Chittori 2013]; 113 s-1 for GTP (pH 7.5, 25°C) [Chittori 2013]; 120 s-1 for ATP (pH 7.5, 25°C) [Chittori 2013]; 120 s-1 for acetate (pH 7.5, 25°C) [Chittori 2013]
kcat/KM in Salmonella enterica subsp. enterica serovar Typhimurium: 0.26 mM-1 s-1 for UTP (pH 7.5, 25°C) [Chittori 2013]; 0.31 mM-1 s-1 for CTP (pH 7.5, 25°C) [Chittori 2013]; 1 mM-1 s-1 for ATP (pH 7.5, 25°C) [Chittori 2013]; 1 mM-1 s-1 for GTP (pH 7.5, 25°C) [Chittori 2013]; 1.7 mM-1 s-1 for Butyrate (pH 7.5, 25°C) [Chittori 2013]; 4.7 mM-1 s-1 for acetate (pH 7.5, 25°C) [Chittori 2013]; 43.2 mM-1 s-1 for propanoate (pH 7.5, 25°C) [Chittori 2013]
Specific activity in Salmonella enterica subsp. enterica serovar Typhimurium: cell extracts enriched for the PduW or TdcD protein show levels of propionate kinase activity that were about 11 and 45 fold higher than the background [Palacios 2003]
Function in Salmonella enterica subsp. enterica serovar Typhimurium: physiological function (propionate kinase catalyzes reversible transfer of the gamma-phosphate of ATP to propionate during L-threonine degradation to propionate with broad ligand specificity) [Chittori 2013]
Subunits in Salmonella enterica subsp. enterica serovar Typhimurium: dimer (2 * 44000, SDS-PAGE) [Simanshu 2005b]; molecular dynamics simulations on monomeric and dimeric forms of enzyme StTdcD, modeling, overview [Chittori 2013]
Molecular weight in Salmonella enterica subsp. enterica serovar Typhimurium: 44000 Da (2 * 44000, SDS-PAGE) [Simanshu 2005b]
pH optimum in Salmonella enterica subsp. enterica serovar Typhimurium: 7.5 (assay at) [Chittori 2013]
Temperature optimum in Salmonella enterica subsp. enterica serovar Typhimurium: 25 °C (assay at) [Chittori 2013]
Crystal structure in Salmonella enterica subsp. enterica serovar Typhimurium: by the hanging drop method, crystals of native TdcD (2.6 A resolution), TdcD-Ap4A complex in the presence of ATP (2.0 A resolution), and TdcD-Ap4A (2.4 A resolution), Ap4A is bound at the active site pocket, Ap4A is present in an extended conformation with one adenosine moiety present in the nucleotide binding site and other in the propionate binding site [Simanshu 2007]; purified enzyme in complex with ATP, GTP, or CTP, soaking of crystals in 0.1 M Bis-Tris, pH 6.5, 35% pentaerythritol ethoxylate, crystals of enzyme StTdcD in complex with phosphate, AMP, ATP, Ap4, GMP, GDP, GTP, CMP and CTP are obtained using variations of crystallization conditions reported for the unliganded enzyme, X-ray diffraction structure determination and analyis at 2.4-3.0 A resolution, molecular replacement method using a polyalanine model of the unliganded StTdcD protomer, PDB ID 2E1Y as the search model, modeling [Chittori 2013]
Cloning in Salmonella enterica subsp. enterica serovar Typhimurium: expression in Escherichia coli [Simanshu 2005a]; cloned in pRSET C vector and overexpressed in Escherichia coli BL21(DE3)pLysS along with an N-terminal hexahistidine tag [Simanshu 2007]
Purification in Salmonella enterica subsp. enterica serovar Typhimurium: Ni-NTA column chromatography [Simanshu 2005b]; to homogeneity by Ni-NTA affinity column chromatography [Simanshu 2007]
Names used in Salmonella enterica subsp. enterica serovar Typhimurium: PduW [Palacios 2003]; TdcD [Palacios 2003, Simanshu 2005a, Simanshu 2005b, Simanshu 2007, Chittori 2013]

Protein in Escherichia coli: studied in [Hesslinger 1998, Choi 2012]
Substrates and products in Escherichia coli: acetate + ATP -> acetyl phosphate + ADP [Hesslinger 1998]; propionate + ATP -> propionyl phosphate + ADP [Hesslinger 1998]
Specific activity in Escherichia coli: 98.2 µmol/min/mg (acetate, 25°C, after overproduction of TdcD) [Hesslinger 1998]; 114.7 µmol/min/mg (propionate, 25°C, after overproduction of TdcD) [Hesslinger 1998]
Molecular weight in Escherichia coli: 43340 Da (calculated) [Hesslinger 1998]
Cloning in Escherichia coli: ackA gene is expressed in Escherichia coli to efficiently convert propionyl-phosphate to propionate [Choi 2012]
Application in Escherichia coli: biotechnology (in order to realise an efficient production of 1-propanol through amino acid biosynthetic pathway using glucose or glycerol as a carbon source L-threonine overproducing strain, TH20 is employed as a base strain and engineered to establish a novel pathway leading to the formation of1-propanol under aerobic condition. The engineered strain, PRO2, harbouring a plasmid overexpressing the atoDA, adhEmut, thrABC, ackA and cimA genes is able to produce more than 10 g/L of 1-propanol from glucose or glycerol in aerobic fed-batch fermentation) [Choi 2012]
Names used in Escherichia coli: propionate/acetate kinase [Hesslinger 1998]; TdcD [Hesslinger 1998]; ackA [Choi 2012]; propionate kinase II [Choi 2012]

Protein in Limosilactobacillus reuteri: studied in [Dishisha 2019]
Natural substrates and products in Limosilactobacillus reuteri: ATP + propanoate -> ADP + propanoyl phosphate [Dishisha 2019]
Cloning in Limosilactobacillus reuteri: expressed in Escherichia coli [Dishisha 2019]
Names used in Limosilactobacillus reuteri: PduW [Dishisha 2019]

References:
[Hesslinger 1998] Hesslinger, C.; Fairhurst, S.A.; Sawers, G. Novel keto acid formate-lyase and propionate kinase enzynes are components of an anaerobic pathway in Escherichia coli that degrades L-threonine to propionate (1998), Mol. Microbiol., 27, 477-492.
[Palacios 2003] Palacios, S.; Starai, V.J.; Escalante-Semerena, J.C. Propionyl coenzyme A is a common intermediate in the 1,2-propanediol and propionate catabolic pathways needed for expression of the prpBCDE operon during growth of Salmonella enterica on 1,2-propanediol (2003), J. Bacteriol., 185, 2802-2810.
[Simanshu 2005a] Simanshu, D.K.; Murthy, M.R.N. Cloning, expression, purification, crystallization and preliminary x-ray diffraction analysis of propionate kinase (TdcD) from Salmonella typhimurium (2005), Acta Crystallogr. Sect. F, F61, 52-55.
[Wei 1999] Wei, Y.; Miller, C.G. Characterization of a group of anaerobically induced, fnr-dependent genes of Salmonella typhimurium (1999), J. Bacteriol., 181, 6092-6097.
[Simanshu 2005b] Simanshu, D.K.; Savithri, H.S.; Murthy, M.R. Crystal Structures of ADP and AMPPNP-bound Propionate Kinase (TdcD) from Salmonella typhimurium: Comparison with Members of Acetate and Sugar Kinase/Heat Shock Cognate 70/Actin Superfamily (2005), J. Mol. Biol., 352, 876-892.
[Simanshu 2007] Simanshu, D.K.; Savithri, H.S.; Murthy, M.R. Crystal structures of Salmonella typhimurium propionate kinase and its complex with Ap(4)A: Evidence for a novel Ap(4)A synthetic activity (2007), Proteins, 70, 1379-1388.
[Choi 2012] Choi, Y.J.; Park, J.H.; Kim, T.Y.; Lee, S.Y. Metabolic engineering of Escherichia coli for the production of 1-propanol (2012), Metab. Eng., 14, 477-486.
[Chittori 2013] Chittori, S.; Simanshu, D.K.; Banerjee, S.; Murthy, A.M.; Mathivanan, S.; Savithri, H.S.; Murthy, M.R. Mechanistic features of Salmonella typhimurium propionate kinase (TdcD): insights from kinetic and crystallographic studies (2013), Biochim. Biophys. Acta, 1834, 2036-2044.
[Dishisha 2019] Dishisha, T.; Sabet-Azad, R.; Arieta, V.; Hatti-Kaul, R. Lactobacillus reuteri NAD(P)H oxidase Properties and coexpression with propanediol-utilization enzymes for enhancing 3-hydroxypropionic acid production from 3-hydroxypropionaldehyde (2019), J. Biotechnol., 289, 135-143 .